AsnC regulon
Escherichia coli K-12 MG1655, RegulonDB 14.5

AsnC is a transcriptional regulator that activates the expression of asnA, a gene involved in the synthesis of asparagine However, when asparagine is present the activation of asnA is turned off. On the other hand, AsnC is negatively autoregulated, but the presence of asparagine does not affect this regulation AsnC belongs to the AsnC family of regulatory proteins whose members are widely distributed in archaea and bacteria. It has been postulated that AsnC is very ascient; it appears that it was present before the divergence of archea and bacteria. This protein has a DNA-binding domain with a helix-turn-helix motif in the N terminus and an effector-binding C-terminal domain A crystal structure of AsnC complexed with the ligand l-asparagine has been solved at 2.4-Å resolution.

Encoded by: asnC
Also called: AsnC
Active forms: DNA-binding transcriptional dual regulator AsnC
Inactive forms: AsnC-L-asparagine
Effectors that inactivate it: L-asparagine
Regulator type: transcription factor
Targets: 3 genes (1 activated, 2 repressed, 0 both)
Site symmetry: inverted-repeat
Sequences: binding site in capitals, flanks in lower case

Regulated transcription units and genes:
- asnC-mioC (promoter asnCp, sigma70): asnC, DNA-binding transcriptional dual regulator AsnC; mioC, flavoprotein MioC
    repressor, site ttgcttatgaTTAAGCAACAAAAAccgacacaca at -85.5 from the transcription start; weak evidence (automated inference based on similarity to consensus sequences; gene expression analysis). PMID 2864330
    repressor, site acatgcaataATCATTCAATAAAAagcctaactc at -54.5 from the transcription start; weak evidence (automated inference based on similarity to consensus sequences; gene expression analysis). PMID 2864330
    repressor, site tcacttttgaTTCATTAAAAAAGAaggctaaaat at -22.5 from the transcription start; weak evidence (automated inference based on similarity to consensus sequences; gene expression analysis). PMID 2864330
    repressor, site agaatgaatcATCAATCCGCATAAgaaaatccta at 12.5 from the transcription start; weak evidence (automated inference based on similarity to consensus sequences; gene expression analysis). PMID 2864330
- asnA (promoter asnAp, sigma70): asnA, asparagine synthetase A
    activator, site taggattttcTTATGCGGATTGATgattcattct at -109.5 from the transcription start; weak evidence (automated inference based on similarity to consensus sequences; gene expression analysis). PMID 2864330
    activator, site attttagcctTCTTTTTTAATGAAtcaaaagtga at -75.5 from the transcription start; weak evidence (automated inference based on similarity to consensus sequences; gene expression analysis). PMID 2864330
    activator, site gagttaggctTTTTATTGAATGATtattgcatgt at -43.5 from the transcription start; weak evidence (automated inference based on similarity to consensus sequences; gene expression analysis). PMID 2864330, 3925152
    activator, site tgtgtgtcggTTTTTGTTGCTTAAtcataagcaa at -12.5 from the transcription start; weak evidence (automated inference based on similarity to consensus sequences; gene expression analysis). PMID 2864330
